# shikimate kinase II (Shikimate kinase, aroK, UniProt B7V3D2)

Organism: Pseudomonas aeruginosa LESB58
EC: 2.7.1.71

## Reactions catalysed
Shikimic acid + Adenosine triphosphate => Adenosine diphosphate + Hydrogen Ion + shikimate 3-phosphate

## Function
Catalyzes the specific phosphorylation of the 3-hydroxyl group of shikimic acid using ATP as a cosubstrate.